A compound

Properties:
  Formula: C20H32
  Exact mass: 272.2504
  Mol weight: 272.47

Reactions:
  Geranylgeranyl diphosphate <=> this compound + Diphosphate (R13295, EC 4.2.3.223)

Name of this compound: Bonnadiene
KEGG compound C22897
Also called: (1R,7R,7aR,11aR)-1,4,9-Trimethyl-7-(propan-2-yl)-2,3,5,6,7,7a,10,11-octahydro-1H-benzo[d]azulene

Cross-references:
  PubChem: 497620248
